glycerol degradation V

2 reactions in ModelSEED biochemistry, ordered through shared intermediates.

1. glycerol:NAD+ 2-oxidoreductase (rxn00762): NAD + Glycerol <=> NADH + H+ + Glycerone. EC 1.1.1.6; dG'0 4.1 +/- 2.3 kcal/mol (openTECR)
2. Phosphoenolpyruvate:glycerone phosphotransferase (rxn00745): Phosphoenolpyruvate + Glycerone => Pyruvate + Glycerone-phosphate. EC 2.7.1.121; dG'0 -8.8 +/- 1.5 kcal/mol (dGPredictor)

Classes: Glycerol Degradation; Alcohol Degradation; Degradation/Utilization/Assimilation